Target: IL2 (part 1 of 2)
Organism: Homo sapiens
Identifier: P60568
Protein name: Interleukin-2

Regulation collected from pathway and interaction resources:
IL2RA (Interleukin-2 receptor subunit alpha) inhibits IL2 [CellCall, DIP, HINT, HPMR, HPRD, InnateDB, IntAct, NetPath, SPIKE, Wang; PMID 17032757, 12649439, 15178252, 15933202, 16293754, 16477002, 1940342, 1993646, 3095922, 35631447, 36459543, 6815536, 8580082, 8894436, 8960125, 15265897, 3116143, 8260650]
IL2RB (Interleukin-2 receptor subunit beta) inhibits IL2 [CellCall, DIP, HINT, HPMR, HPRD, InnateDB, IntAct, NetPath, SPIKE, Wang; PMID 22446627, 8006584, 11035066, 15178252, 16293754, 16477002, 1940342, 28405498, 3095922, 3098894, 8049354, 15265897, 15933202, 8568232, 3116143, 8260650]
IL2RG (Cytokine receptor common subunit gamma) inhibits IL2 [CellCall, DIP, HINT, HPMR, HPRD, InnateDB, NetPath, SPIKE, Wang; PMID 8006584, 11418623, 16293754, 16477002, 22446627, 28405498, 7681595, 15265897, 15933202, 10662798, 8049354, 8568232, 8260650, 1631559]
NFATC1 (Nuclear factor of activated T-cells, cytoplasmic 1) inhibits IL2 [ACSN, Wang; PMID 16406523, 17928811, 19218564, 20452955]
CREB1 (Cyclic AMP-responsive element-binding protein 1) activates IL2 [SPIKE; PMID 21084670]
FOXP1 (Forkhead box protein P1) acts on IL2 [SPIKE; PMID 12692134]
IFNA1 activates IL2 [HPRD, Wang; PMID 3262520]
Signalling regulators without a cited paper, each activates IL2: ADRA1D, ALPK1, B2M, CD22, CD247, CD28, CD3D, CD3E, CD3G, CD58, CD8A, CD8B, CELA1, CSF1, CTLA4, FCAR, FOS, FOSL1, HLA-A, HMGA1, IKBKG, IL15, IL1A, IL1B, IL3, IL5, IL6, ISG15, JUN, JUNB, LBR, LCP2, MMP2, PLAT, PTMA, RAF1, SOCS2, SRL [Wang]; ATF2, NFKB1 [Cui2007, Wang]
Signalling regulators without a cited paper, each inhibits IL2: BATF3, BCL6, CD40, CD40LG, CHAT, CISH, CREM, CSF2, CSF3, EBI3, EGR2, EGR3, FOXP3, IL27, IL27RA, IL4, IL6ST, ITGAL, JAK1, JAK2, JAK3, LCK, MAP3K7, NFATC2, NFATC3, NR3C1, PPARG, PRKD2, PZP, RAC2, RHOA, RNF128, SOCS1, SOCS3, STAT4, TGFB2, TYK2 [Wang]
Signalling regulators without a cited paper, each activates (majority of sources) or inhibits IL2: MAPK9, NFKBIA [Cui2007, Wang]
FOSB+JUN complex induces transcription of IL2 [CytReg, DoRothEA-A, ExTRI, GEREDB, HTRI, NTNU.Curated, TFactS, TRRUST; PMID 10700231, 10713703, 10716728, 10820377, 10878360, 11232329, 11254713, 11260070, 11359804, 11385624, 11435608, 11441089, 11497493, 11591762, 11685114, 11737266, 11973130, 12087103, 12370343, 12432566, 12471108, 12884855, 12896977, 1305903, 15470042, 16125242, 16168555, 16293250, 16337472, 1655897, 16670309, 17097050, 17237447, 1737937, 1740667, 18424718, 18457880, 18769450, 18992303, 19181930, 20557936, 21832163, 23129057, 24440534, 2799385, 7565732, 7642615, 7739550, 7762070, 7843251, 7915738, 7989759, 8051409, 8114694, 8223876, 8240350, 8468462, 8473495, 8660843, 8662742, 8683110, 8691123, 8910314, 8920856, 9000009, 9171236, 9233628, 9271352, 9326236, 9388475, 9395527, 9547358, 9548483, 9590239, 9605137, 9624114, 9687385, 9712047, 9727049, 9774418, 9834073, 9846481, 9862666]
FOSB+JUNB complex induces transcription of IL2 [CytReg, DoRothEA-A, ExTRI, GEREDB, HTRI, NTNU.Curated, TFactS, TRRUST; PMID 10700231, 10713703, 10716728, 10820377, 10878360, 11232329, 11254713, 11260070, 11359804, 11385624, 11435608, 11441089, 11497493, 11591762, 11685114, 11737266, 11973130, 12087103, 12370343, 12432566, 12471108, 12884855, 12896977, 1305903, 15470042, 16125242, 16168555, 16293250, 16337472, 1655897, 16670309, 17097050, 17237447, 1737937, 1740667, 18424718, 18457880, 18769450, 18992303, 19181930, 20557936, 21832163, 23129057, 24440534, 2799385, 7565732, 7642615, 7739550, 7762070, 7843251, 7915738, 7989759, 8051409, 8114694, 8223876, 8240350, 8468462, 8473495, 8660843, 8662742, 8683110, 8691123, 8910314, 8920856, 9000009, 9171236, 9233628, 9271352, 9326236, 9388475, 9395527, 9547358, 9548483, 9590239, 9605137, 9624114, 9687385, 9712047, 9727049, 9774418, 9834073, 9846481, 9862666]
FOSB+JUND complex induces transcription of IL2 [CytReg, DoRothEA-A, ExTRI, GEREDB, HTRI, NTNU.Curated, TFactS, TRRUST; PMID 10700231, 10713703, 10716728, 10820377, 10878360, 11232329, 11254713, 11260070, 11359804, 11385624, 11435608, 11441089, 11497493, 11591762, 11685114, 11737266, 11973130, 12087103, 12370343, 12432566, 12471108, 12884855, 12896977, 1305903, 15470042, 16125242, 16168555, 16293250, 16337472, 1655897, 16670309, 17097050, 17237447, 1737937, 1740667, 18424718, 18457880, 18769450, 18992303, 19181930, 20557936, 21832163, 23129057, 24440534, 2799385, 7565732, 7642615, 7739550, 7762070, 7843251, 7915738, 7989759, 8051409, 8114694, 8223876, 8240350, 8468462, 8473495, 8660843, 8662742, 8683110, 8691123, 8910314, 8920856, 9000009, 9171236, 9233628, 9271352, 9326236, 9388475, 9395527, 9547358, 9548483, 9590239, 9605137, 9624114, 9687385, 9712047, 9727049, 9774418, 9834073, 9846481, 9862666]
FOSL1+JUN complex induces transcription of IL2 [CytReg, DoRothEA-A, ExTRI, GEREDB, HTRI, NTNU.Curated, TFactS, TRRUST; PMID 10700231, 10713703, 10716728, 10820377, 10878360, 11232329, 11254713, 11260070, 11359804, 11385624, 11435608, 11441089, 11497493, 11591762, 11685114, 11737266, 11973130, 12087103, 12370343, 12432566, 12471108, 12884855, 12896977, 1305903, 15470042, 16125242, 16168555, 16293250, 16337472, 1655897, 16670309, 17097050, 17237447, 1737937, 1740667, 18424718, 18457880, 18769450, 18992303, 19181930, 20557936, 21832163, 23129057, 24440534, 2799385, 7565732, 7642615, 7739550, 7762070, 7843251, 7915738, 7989759, 8051409, 8114694, 8223876, 8240350, 8468462, 8473495, 8660843, 8662742, 8683110, 8691123, 8910314, 8920856, 9000009, 9171236, 9233628, 9271352, 9326236, 9388475, 9395527, 9547358, 9548483, 9590239, 9605137, 9624114, 9687385, 9712047, 9727049, 9774418, 9834073, 9846481, 9862666]
FOSL1+JUNB complex induces transcription of IL2 [CytReg, DoRothEA-A, ExTRI, GEREDB, HTRI, NTNU.Curated, TFactS, TRRUST; PMID 10700231, 10713703, 10716728, 10820377, 10878360, 11232329, 11254713, 11260070, 11359804, 11385624, 11435608, 11441089, 11497493, 11591762, 11685114, 11737266, 11973130, 12087103, 12370343, 12432566, 12471108, 12884855, 12896977, 1305903, 15470042, 16125242, 16168555, 16293250, 16337472, 1655897, 16670309, 17097050, 17237447, 1737937, 1740667, 18424718, 18457880, 18769450, 18992303, 19181930, 20557936, 21832163, 23129057, 24440534, 2799385, 7565732, 7642615, 7739550, 7762070, 7843251, 7915738, 7989759, 8051409, 8114694, 8223876, 8240350, 8468462, 8473495, 8660843, 8662742, 8683110, 8691123, 8910314, 8920856, 9000009, 9171236, 9233628, 9271352, 9326236, 9388475, 9395527, 9547358, 9548483, 9590239, 9605137, 9624114, 9687385, 9712047, 9727049, 9774418, 9834073, 9846481, 9862666]
FOSL1+JUND complex induces transcription of IL2 [CytReg, DoRothEA-A, ExTRI, GEREDB, HTRI, NTNU.Curated, TFactS, TRRUST; PMID 10700231, 10713703, 10716728, 10820377, 10878360, 11232329, 11254713, 11260070, 11359804, 11385624, 11435608, 11441089, 11497493, 11591762, 11685114, 11737266, 11973130, 12087103, 12370343, 12432566, 12471108, 12884855, 12896977, 1305903, 15470042, 16125242, 16168555, 16293250, 16337472, 1655897, 16670309, 17097050, 17237447, 1737937, 1740667, 18424718, 18457880, 18769450, 18992303, 19181930, 20557936, 21832163, 23129057, 24440534, 2799385, 7565732, 7642615, 7739550, 7762070, 7843251, 7915738, 7989759, 8051409, 8114694, 8223876, 8240350, 8468462, 8473495, 8660843, 8662742, 8683110, 8691123, 8910314, 8920856, 9000009, 9171236, 9233628, 9271352, 9326236, 9388475, 9395527, 9547358, 9548483, 9590239, 9605137, 9624114, 9687385, 9712047, 9727049, 9774418, 9834073, 9846481, 9862666]
FOSL2+JUN complex induces transcription of IL2 [CytReg, DoRothEA-A, ExTRI, GEREDB, HTRI, NTNU.Curated, TFactS, TRRUST; PMID 10700231, 10713703, 10716728, 10820377, 10878360, 11232329, 11254713, 11260070, 11359804, 11385624, 11435608, 11441089, 11497493, 11591762, 11685114, 11737266, 11973130, 12087103, 12370343, 12432566, 12471108, 12884855, 12896977, 1305903, 15470042, 16125242, 16168555, 16293250, 16337472, 1655897, 16670309, 17097050, 17237447, 1737937, 1740667, 18424718, 18457880, 18769450, 18992303, 19181930, 20557936, 21832163, 23129057, 24440534, 2799385, 7565732, 7642615, 7739550, 7762070, 7843251, 7915738, 7989759, 8051409, 8114694, 8223876, 8240350, 8468462, 8473495, 8660843, 8662742, 8683110, 8691123, 8910314, 8920856, 9000009, 9171236, 9233628, 9271352, 9326236, 9388475, 9395527, 9547358, 9548483, 9590239, 9605137, 9624114, 9687385, 9712047, 9727049, 9774418, 9834073, 9846481, 9862666]
FOSL2+JUNB complex induces transcription of IL2 [CytReg, DoRothEA-A, ExTRI, GEREDB, HTRI, NTNU.Curated, TFactS, TRRUST; PMID 10700231, 10713703, 10716728, 10820377, 10878360, 11232329, 11254713, 11260070, 11359804, 11385624, 11435608, 11441089, 11497493, 11591762, 11685114, 11737266, 11973130, 12087103, 12370343, 12432566, 12471108, 12884855, 12896977, 1305903, 15470042, 16125242, 16168555, 16293250, 16337472, 1655897, 16670309, 17097050, 17237447, 1737937, 1740667, 18424718, 18457880, 18769450, 18992303, 19181930, 20557936, 21832163, 23129057, 24440534, 2799385, 7565732, 7642615, 7739550, 7762070, 7843251, 7915738, 7989759, 8051409, 8114694, 8223876, 8240350, 8468462, 8473495, 8660843, 8662742, 8683110, 8691123, 8910314, 8920856, 9000009, 9171236, 9233628, 9271352, 9326236, 9388475, 9395527, 9547358, 9548483, 9590239, 9605137, 9624114, 9687385, 9712047, 9727049, 9774418, 9834073, 9846481, 9862666]
FOSL2+JUND complex induces transcription of IL2 [CytReg, DoRothEA-A, ExTRI, GEREDB, HTRI, NTNU.Curated, TFactS, TRRUST; PMID 10700231, 10713703, 10716728, 10820377, 10878360, 11232329, 11254713, 11260070, 11359804, 11385624, 11435608, 11441089, 11497493, 11591762, 11685114, 11737266, 11973130, 12087103, 12370343, 12432566, 12471108, 12884855, 12896977, 1305903, 15470042, 16125242, 16168555, 16293250, 16337472, 1655897, 16670309, 17097050, 17237447, 1737937, 1740667, 18424718, 18457880, 18769450, 18992303, 19181930, 20557936, 21832163, 23129057, 24440534, 2799385, 7565732, 7642615, 7739550, 7762070, 7843251, 7915738, 7989759, 8051409, 8114694, 8223876, 8240350, 8468462, 8473495, 8660843, 8662742, 8683110, 8691123, 8910314, 8920856, 9000009, 9171236, 9233628, 9271352, 9326236, 9388475, 9395527, 9547358, 9548483, 9590239, 9605137, 9624114, 9687385, 9712047, 9727049, 9774418, 9834073, 9846481, 9862666]
FOS+JUN complex induces transcription of IL2 [CytReg, DoRothEA-A, ExTRI, GEREDB, HTRI, NTNU.Curated, TFactS, TRRUST; PMID 10700231, 10713703, 10716728, 10820377, 10878360, 11232329, 11254713, 11260070, 11359804, 11385624, 11435608, 11441089, 11497493, 11591762, 11685114, 11737266, 11973130, 12087103, 12370343, 12432566, 12471108, 12884855, 12896977, 1305903, 15470042, 16125242, 16168555, 16293250, 16337472, 1655897, 16670309, 17097050, 17237447, 1737937, 1740667, 18424718, 18457880, 18769450, 18992303, 19181930, 20557936, 21832163, 23129057, 24440534, 2799385, 7565732, 7642615, 7739550, 7762070, 7843251, 7915738, 7989759, 8051409, 8114694, 8223876, 8240350, 8468462, 8473495, 8660843, 8662742, 8683110, 8691123, 8910314, 8920856, 9000009, 9171236, 9233628, 9271352, 9326236, 9388475, 9395527, 9547358, 9548483, 9590239, 9605137, 9624114, 9687385, 9712047, 9727049, 9774418, 9834073, 9846481, 9862666]
FOS+JUNB complex induces transcription of IL2 [CytReg, DoRothEA-A, ExTRI, GEREDB, HTRI, NTNU.Curated, TFactS, TRRUST; PMID 10700231, 10713703, 10716728, 10820377, 10878360, 11232329, 11254713, 11260070, 11359804, 11385624, 11435608, 11441089, 11497493, 11591762, 11685114, 11737266, 11973130, 12087103, 12370343, 12432566, 12471108, 12884855, 12896977, 1305903, 15470042, 16125242, 16168555, 16293250, 16337472, 1655897, 16670309, 17097050, 17237447, 1737937, 1740667, 18424718, 18457880, 18769450, 18992303, 19181930, 20557936, 21832163, 23129057, 24440534, 2799385, 7565732, 7642615, 7739550, 7762070, 7843251, 7915738, 7989759, 8051409, 8114694, 8223876, 8240350, 8468462, 8473495, 8660843, 8662742, 8683110, 8691123, 8910314, 8920856, 9000009, 9171236, 9233628, 9271352, 9326236, 9388475, 9395527, 9547358, 9548483, 9590239, 9605137, 9624114, 9687385, 9712047, 9727049, 9774418, 9834073, 9846481, 9862666]
FOS+JUND complex induces transcription of IL2 [CytReg, DoRothEA-A, ExTRI, GEREDB, HTRI, NTNU.Curated, TFactS, TRRUST; PMID 10700231, 10713703, 10716728, 10820377, 10878360, 11232329, 11254713, 11260070, 11359804, 11385624, 11435608, 11441089, 11497493, 11591762, 11685114, 11737266, 11973130, 12087103, 12370343, 12432566, 12471108, 12884855, 12896977, 1305903, 15470042, 16125242, 16168555, 16293250, 16337472, 1655897, 16670309, 17097050, 17237447, 1737937, 1740667, 18424718, 18457880, 18769450, 18992303, 19181930, 20557936, 21832163, 23129057, 24440534, 2799385, 7565732, 7642615, 7739550, 7762070, 7843251, 7915738, 7989759, 8051409, 8114694, 8223876, 8240350, 8468462, 8473495, 8660843, 8662742, 8683110, 8691123, 8910314, 8920856, 9000009, 9171236, 9233628, 9271352, 9326236, 9388475, 9395527, 9547358, 9548483, 9590239, 9605137, 9624114, 9687385, 9712047, 9727049, 9774418, 9834073, 9846481, 9862666]
JUN complex induces transcription of IL2 [CytReg, DoRothEA-A, ExTRI, GEREDB, HTRI, NTNU.Curated, TFactS, TRRUST; PMID 10700231, 10713703, 10716728, 10820377, 10878360, 11232329, 11254713, 11260070, 11359804, 11385624, 11435608, 11441089, 11497493, 11591762, 11685114, 11737266, 11973130, 12087103, 12370343, 12432566, 12471108, 12884855, 12896977, 1305903, 15470042, 16125242, 16168555, 16293250, 16337472, 1655897, 16670309, 17097050, 17237447, 1737937, 1740667, 18424718, 18457880, 18769450, 18992303, 19181930, 20557936, 21832163, 23129057, 24440534, 2799385, 7565732, 7642615, 7739550, 7762070, 7843251, 7915738, 7989759, 8051409, 8114694, 8223876, 8240350, 8468462, 8473495, 8660843, 8662742, 8683110, 8691123, 8910314, 8920856, 9000009, 9171236, 9233628, 9271352, 9326236, 9388475, 9395527, 9547358, 9548483, 9590239, 9605137, 9624114, 9687385, 9712047, 9727049, 9774418, 9834073, 9846481, 9862666]
JUNB complex induces transcription of IL2 [CytReg, DoRothEA-A, ExTRI, GEREDB, HTRI, NTNU.Curated, TFactS, TRRUST; PMID 10700231, 10713703, 10716728, 10820377, 10878360, 11232329, 11254713, 11260070, 11359804, 11385624, 11435608, 11441089, 11497493, 11591762, 11685114, 11737266, 11973130, 12087103, 12370343, 12432566, 12471108, 12884855, 12896977, 1305903, 15470042, 16125242, 16168555, 16293250, 16337472, 1655897, 16670309, 17097050, 17237447, 1737937, 1740667, 18424718, 18457880, 18769450, 18992303, 19181930, 20557936, 21832163, 23129057, 24440534, 2799385, 7565732, 7642615, 7739550, 7762070, 7843251, 7915738, 7989759, 8051409, 8114694, 8223876, 8240350, 8468462, 8473495, 8660843, 8662742, 8683110, 8691123, 8910314, 8920856, 9000009, 9171236, 9233628, 9271352, 9326236, 9388475, 9395527, 9547358, 9548483, 9590239, 9605137, 9624114, 9687385, 9712047, 9727049, 9774418, 9834073, 9846481, 9862666]
JUNB+JUND complex induces transcription of IL2 [CytReg, DoRothEA-A, ExTRI, GEREDB, HTRI, NTNU.Curated, TFactS, TRRUST; PMID 10700231, 10713703, 10716728, 10820377, 10878360, 11232329, 11254713, 11260070, 11359804, 11385624, 11435608, 11441089, 11497493, 11591762, 11685114, 11737266, 11973130, 12087103, 12370343, 12432566, 12471108, 12884855, 12896977, 1305903, 15470042, 16125242, 16168555, 16293250, 16337472, 1655897, 16670309, 17097050, 17237447, 1737937, 1740667, 18424718, 18457880, 18769450, 18992303, 19181930, 20557936, 21832163, 23129057, 24440534, 2799385, 7565732, 7642615, 7739550, 7762070, 7843251, 7915738, 7989759, 8051409, 8114694, 8223876, 8240350, 8468462, 8473495, 8660843, 8662742, 8683110, 8691123, 8910314, 8920856, 9000009, 9171236, 9233628, 9271352, 9326236, 9388475, 9395527, 9547358, 9548483, 9590239, 9605137, 9624114, 9687385, 9712047, 9727049, 9774418, 9834073, 9846481, 9862666]
JUND complex induces transcription of IL2 [CytReg, DoRothEA-A, ExTRI, GEREDB, HTRI, NTNU.Curated, TFactS, TRRUST; PMID 10700231, 10713703, 10716728, 10820377, 10878360, 11232329, 11254713, 11260070, 11359804, 11385624, 11435608, 11441089, 11497493, 11591762, 11685114, 11737266, 11973130, 12087103, 12370343, 12432566, 12471108, 12884855, 12896977, 1305903, 15470042, 16125242, 16168555, 16293250, 16337472, 1655897, 16670309, 17097050, 17237447, 1737937, 1740667, 18424718, 18457880, 18769450, 18992303, 19181930, 20557936, 21832163, 23129057, 24440534, 2799385, 7565732, 7642615, 7739550, 7762070, 7843251, 7915738, 7989759, 8051409, 8114694, 8223876, 8240350, 8468462, 8473495, 8660843, 8662742, 8683110, 8691123, 8910314, 8920856, 9000009, 9171236, 9233628, 9271352, 9326236, 9388475, 9395527, 9547358, 9548483, 9590239, 9605137, 9624114, 9687385, 9712047, 9727049, 9774418, 9834073, 9846481, 9862666]
JUN+JUNB complex induces transcription of IL2 [CytReg, DoRothEA-A, ExTRI, GEREDB, HTRI, NTNU.Curated, TFactS, TRRUST; PMID 10700231, 10713703, 10716728, 10820377, 10878360, 11232329, 11254713, 11260070, 11359804, 11385624, 11435608, 11441089, 11497493, 11591762, 11685114, 11737266, 11973130, 12087103, 12370343, 12432566, 12471108, 12884855, 12896977, 1305903, 15470042, 16125242, 16168555, 16293250, 16337472, 1655897, 16670309, 17097050, 17237447, 1737937, 1740667, 18424718, 18457880, 18769450, 18992303, 19181930, 20557936, 21832163, 23129057, 24440534, 2799385, 7565732, 7642615, 7739550, 7762070, 7843251, 7915738, 7989759, 8051409, 8114694, 8223876, 8240350, 8468462, 8473495, 8660843, 8662742, 8683110, 8691123, 8910314, 8920856, 9000009, 9171236, 9233628, 9271352, 9326236, 9388475, 9395527, 9547358, 9548483, 9590239, 9605137, 9624114, 9687385, 9712047, 9727049, 9774418, 9834073, 9846481, 9862666]
JUN+JUND complex induces transcription of IL2 [CytReg, DoRothEA-A, ExTRI, GEREDB, HTRI, NTNU.Curated, TFactS, TRRUST; PMID 10700231, 10713703, 10716728, 10820377, 10878360, 11232329, 11254713, 11260070, 11359804, 11385624, 11435608, 11441089, 11497493, 11591762, 11685114, 11737266, 11973130, 12087103, 12370343, 12432566, 12471108, 12884855, 12896977, 1305903, 15470042, 16125242, 16168555, 16293250, 16337472, 1655897, 16670309, 17097050, 17237447, 1737937, 1740667, 18424718, 18457880, 18769450, 18992303, 19181930, 20557936, 21832163, 23129057, 24440534, 2799385, 7565732, 7642615, 7739550, 7762070, 7843251, 7915738, 7989759, 8051409, 8114694, 8223876, 8240350, 8468462, 8473495, 8660843, 8662742, 8683110, 8691123, 8910314, 8920856, 9000009, 9171236, 9233628, 9271352, 9326236, 9388475, 9395527, 9547358, 9548483, 9590239, 9605137, 9624114, 9687385, 9712047, 9727049, 9774418, 9834073, 9846481, 9862666]
NFKB1 complex induces transcription of IL2 [CytReg, DoRothEA-A, ExTRI, TFactS, TRRUST; PMID 10446393, 10553070, 10713703, 11006105, 11035047, 11035116, 11145913, 11254713, 11574819, 11937538, 11973130, 11981162, 12027419, 15322180, 15466594, 15477007, 15585831, 15710339, 1604322, 16125242, 16168555, 16337472, 16670309, 1701825, 1707162, 17179947, 1740667, 17632414, 17641034, 1777483, 18045535, 18207244, 18457880, 18829987, 18831712, 19968887, 20429413, 21832163, 21955384, 22427656, 23129057, 23578476, 2595372, 28199730, 2848811, 7623820, 7730629, 7744006, 7905283, 7915738, 7957556, 8152309, 8254209, 8473495, 8515075, 8577772, 8598494, 8668173, 8670878, 8814256, 8834450, 8893011, 8920856, 8934574, 8977179, 9111330, 9135552, 9233628, 9417120, 9584155, 9619918, 9712026, 9737979, 9840924]
NFKB1+NFKB2 complex induces transcription of IL2 [CytReg, DoRothEA-A, ExTRI, TFactS, TRRUST; PMID 10446393, 10553070, 10713703, 11006105, 11035047, 11035116, 11145913, 11254713, 11574819, 11937538, 11973130, 11981162, 12027419, 15322180, 15466594, 15477007, 15585831, 15710339, 1604322, 16125242, 16168555, 16337472, 16670309, 1701825, 1707162, 17179947, 1740667, 17632414, 17641034, 1777483, 18045535, 18207244, 18457880, 18829987, 18831712, 19968887, 20429413, 21832163, 21955384, 22427656, 23129057, 23578476, 2595372, 28199730, 2848811, 7623820, 7730629, 7744006, 7905283, 7915738, 7957556, 8152309, 8254209, 8473495, 8515075, 8577772, 8598494, 8668173, 8670878, 8814256, 8834450, 8893011, 8920856, 8934574, 8977179, 9111330, 9135552, 9233628, 9417120, 9584155, 9619918, 9712026, 9737979, 9840924]
NFKB1+REL complex induces transcription of IL2 [CytReg, DoRothEA-A, ExTRI, TFactS, TRRUST; PMID 10446393, 10553070, 10713703, 11006105, 11035047, 11035116, 11145913, 11254713, 11574819, 11937538, 11973130, 11981162, 12027419, 15322180, 15466594, 15477007, 15585831, 15710339, 1604322, 16125242, 16168555, 16337472, 16670309, 1701825, 1707162, 17179947, 1740667, 17632414, 17641034, 1777483, 18045535, 18207244, 18457880, 18829987, 18831712, 19968887, 20429413, 21832163, 21955384, 22427656, 23129057, 23578476, 2595372, 28199730, 2848811, 7623820, 7730629, 7744006, 7905283, 7915738, 7957556, 8152309, 8254209, 8473495, 8515075, 8577772, 8598494, 8668173, 8670878, 8814256, 8834450, 8893011, 8920856, 8934574, 8977179, 9111330, 9135552, 9233628, 9417120, 9584155, 9619918, 9712026, 9737979, 9840924]

Intercellular roles and location: extracellular, ligand, secreted
SIGNOR pathways: Mitochondrial dynamics in T cell exhaustion; iCAF signaling in PDAC
NetPath pathways: Gastrin; Interleukin-2 (IL-2)
SignaLink pathways: JAK/STAT